salicortin
Homo sapiens, Comparative Toxicogenomics Database, MeSH C113068

Effects on cell and tissue processes:
- salicortin inhibits the reaction [[lipopolysaccharide, Escherichia coli O111 B4 results in increased prostaglandin transport] which results in increased export of Dinoprostone], in Leukocytes, Mononuclear (PMID 34681798)
